Operon: yghF
Species: Escherichia coli K-12 MG1655
Database: RegulonDB 14.5
Location: 3112054-3113049, reverse strand
Promoter sequences: the transcription start is the capital letter

Genes in order:
1. yghF (b2970): putative type II secretion system C-type protein YghF

Transcription units:
- yghF, from promoter yghFp (sigma24), start 150 from yghF, sequence aatacagacaaagagcatctgcgaaaaattgcacgcgggatgttctggctgatgctgcttAttatttctgcaaaaatggcg. Weak evidence, PMID 11274153.
